MNXR194775: reaction in the MetaNetX namespace

Reaction: benzoate + methanol = o-toluate + H2O
Mass and charge balanced.
Compounds:
- benzoate (MNXM217; chebi:16150), C7H5O2, charge -1, SMILES O=C([O-])C1=CC=CC=C1
- methanol (MNXM729799; chebi:17790), CH4O, charge 0, SMILES [H]OC([H])([H])[H]
- o-toluate (MNXM6362; chebi:28872), C8H7O2, charge -1, SMILES CC1=CC=CC=C1C(=O)[O-]
- H2O (WATER; mnx:WATER), H2O, charge 0, SMILES [H]O[H]
EC numbers: 3.1.1

The same reaction in each source database:
- SABIO-RK 15313: H2O + Methylbenzoate = Methanol + Benzoate
